Sialic acid biosynthesis pathway
Oral monosaccharide therapies to reverse renal and muscle hyposialylation in a mouse model of GNE myopathy. Terren K. Niethamer, et al. Mol Genet Metab. ;107(4):748-755. PMC3504164, F1

Sialic acid biosynthesis pathway. The synthesis of sialic acid is initiated in the cytosol, where glucose undergoes several modifications to eventually become sialic acid (Neu5Ac). The reactions catalyzed by the bifunctional enzyme UDP-GlcNAc 2-epimerase/ManNAc kinase (GNE/MNK) (1) are the initial and rate-limiting steps in this pathway. Subsequent steps are mediated by cytosolic NeuAc-9P synthetase (2) and NeuAc-9P phosphatase (3) to produce Neu5Ac, after which nuclear by CMP-Neu5Ac synthethase (4) produces CMP-Neu5Ac. Cytosolic CMP-Neu5Ac strongly feedback inhibits GNE-epimerase activity (−) and is utilized in the Golgi-complex by sialyltransferases (5) to produce sialyl-glycoconjugates. Monosaccharides that were orally administered to Gne p.M712T mice to test their sialylation-increasing potential are highlighted in gray. Neu5Ac and its precursor ManNAc are likely to increase sialylation by increasing the flux through the sialic acid synthesis pathway, since conversion of both these intermediates are unaffected by the feedback inhibition of the GNE-epimerase by CMP-Neu5Ac. GlcN may be converted into GlcNAc and then into ManNAc by GlcNAc 2-epimerase (6) or could increase UDP-GlcNAc pools and possibly increase flux into the sialic acid pathway. Gal, Man, or ManN may have potential, yet unknown (?), ways to enter the Neu5Ac biosynthesis pathway at one or more relevant steps, and may as such contribute to increased sialylation. Alternatively, Man or ManN may increase sialylation through production of an alternative sialic acid, KDN(2-keto-3-deoxy-D-glycero-D-galacto-nononic acid),which can be formed independent of the GNE/MNK-mediated Neu5Ac synthesis pathway.
